2-(acetyloxy)benzoic acid 6-(nitrooxymethyl)-2-phenylmethyl ester
Homo sapiens, Comparative Toxicogenomics Database, MeSH C488175

2-(acetyloxy)benzoic acid 6-(nitrooxymethyl)-2-phenylmethyl ester results in increased expression of protein:
- CASP3 (PMID 15201807)

Interactions in context:
- 2-(acetyloxy)benzoic acid 6-(nitrooxymethyl)-2-phenylmethyl ester inhibits the reaction [TCF4 protein binds to CTNNB1 protein] (PMID 14566053)

Effects on cell and tissue processes:
- 2-(acetyloxy)benzoic acid 6-(nitrooxymethyl)-2-phenylmethyl ester results in increased apoptotic process, in Prostate, Cell Line, Tumor (PMID 15201807)
- 2-(acetyloxy)benzoic acid 6-(nitrooxymethyl)-2-phenylmethyl ester results in decreased cell population proliferation, in Prostate, Cell Line, Tumor (PMID 15201807)
